One subsystem of Kim2021 - Development of a Genome-Scale Metabolic Model and Phenome Analysis of the Probiotic Escherichia coli Strain Nissle 1917 (BioModels BIOMD0000001062), a genome-scale metabolic model of Escherichia coli: 3 reactions and 5 genes.
The model assigns no subsystems; reactions are grouped by the KEGG pathway of their KEGG reaction, so a group may be only a fragment of its pathway.

1. FMN reductase, EC 1.5.1.38, 1.5.1.39, 1.5.1.-
   FMN + H+ + NADPH => Reduced FMN + NADP+  (cytosol)
   Genes: fre or ssuE or (cysJ and cysI)
   Rhea 21625, 50759; KEGG R05706; MetaNetX MNXR99597

2. Hexokinase (D-glucose:ATP), EC 2.7.1.1, 2.7.1.2
   ATP + D-Glucose => ADP + D-Glucose 6-phosphate + H+  (cytosol)
   Genes: glk
   Rhea 17827, 17828; KEGG R00299; MetaNetX MNXR100612

3. FMN reductase, EC 1.5.1.41, 1.5.1.42, 1.5.1.36, 1.5.1.39, 1.5.1.-
   FMN + H+ + NADH => Reduced FMN + NAD+  (cytosol)
   Genes: ssuE or fre
   Rhea 21620, 21622; KEGG R05705; MetaNetX MNXR99607

Genes: fre, ssuE, cysJ, cysI, glk

Subsystem: Butirosin and neomycin biosynthesis